Pathway figure: Neurodegenerative diseases are among the most common diseases and yet probing the pathological mechanisms has remained a challenge
Paper: The BMP signaling pathway at the Drosophila neuromuscular junction and its links to neurodegenerative diseases. Vafa Bayat, et al. Curr Opin Neurobiol. ;21(1):182-188. PMC3095363, Figure 1
Automatic matches of the figure's words to Drosophila melanogaster gene names (unchecked): trio, Mad, ema, spict, sax

Caption: Neurodegenerative diseases are among the most common diseases and yet probing the pathological mechanisms has remained a challenge. The diseases typically come in both sporadic and hereditary forms, and mutations in numerous genes in familial cases have been identified. To obtain insights into how these genes and their mutations are involved in specific diseases, one of our best strategies is to study these genes and the corresponding mutations in model organisms like Drosophila and mice. The Drosophila larval neuromuscular junction (NMJ) is an especially amenable system to study the role of these genes in invertebrates[]. As shown in , the motor neuron’s terminals form close spherical connections with the muscle, called boutons[]. At each bouton, many synapses, the presynaptic regions of which are known as active zones, form between neuron and muscle. These zones have a T-shaped structure known as a T-Bar where synaptic vesicles (SVs, green) cluster, fuse and release glutamate (red lightning) into the extracellular space. The neurotransmitter is then bound by glutamate receptors (purple cylinders) on the muscle, that triggers calcium influx and subsequent muscle contraction[]. Given that Drosophila permits sophisticated genetic manipulations[,], numerous probing experiments can be performed. For example, in a mutant background, proteins can be expressed pre- or post-synaptically to determine where they are required. Electrophysiological experiments on individual nerves targeting specific muscles allow one to derive very valuable information about the ability to release vesicles, endocytose membranes, the function of postsynaptic receptors, etc[]. FM1–43 dye uptake experiments allow one to establish how much membrane is taken up during endocytosis and how much is released during exocytosis, thus providing real-time analysis of vesicle trafficking[]. Antibodies against numerous proteins that are present at the NMJ pre- and post-synaptically are available and allow one to assess which proteins may be implicated in the process or pathology that is being studied[]. These data, combined with Transmission Electron Microscopy and Immuno-EM studies provide very valuable information about the number, distribution and size of SV, and the number and size of active zones[,]. Finally, genetic interactions and epistasis with a vast number of mutants as well as the ability to overexpress specific proteins allow for a detailed analysis of genetic pathways[]. In summary, no synapses are currently more amenable to a diverse set of manipulations in vivo than the Drosophila NMJ, and by combining the information obtained from different experimental datasets, very valuable biological information can be derived.
